A glycan

Properties
* Mass: 1421.3
* Composition: (Gal)3 (GalNAc)1 (GlcNAc)2 (Neu5Gc)1

The glycan described above: (Gal)3 (GalNAc)1 (GlcNAc)2 (Neu5Gc)1
KEGG glycan G05186

Cross-references
* CCSD
* GlyTouCan: G36094GH
* JCGGDB: JCGG-STR011484
